Candidate Homo sapiens genes, from OCR of the figure and alias matching: CLEC10A, MGLL, MUC5B, CHRNE, ATP8A2, PAH, AFF1

Caption: Proposed biosynthetic pathway to MM 4550 in S. argenteolus ATCC 11009. Solid arrows indicate steps thought to correspond to those in thienamycin biosynthesis in S. cattleya. (Pant = pantetheine).
Paper: Identification and characterization of the carbapenem MM 4550 and its gene cluster in Streptomyces argenteolus ATCC 11009. Rongfeng Li, et al. Chembiochem. ;15(2):320-331. PMC3972073, SF2
Pathway figure: Proposed biosynthetic pathway to MM 4550 in S
